Possible Homo sapiens genes, matched automatically to the figure's text: APC, CD80, CD86, SLC16A1, SLC1A5, SLC16A7, LDHA, SIRT6, HIF1A

Caption: The immune interaction and metabolic character of tumor cells and the mechanism of immune checkpoint inhibitor and metabolic intervention. APC: antigen-presenting cell; α-KG: α-Ketoglutaric acid; GLUT1: glucose transporter 1; HIF1α: hypoxia-inducible factor 1α; SIRT6: Sirtuin 6; TCA cycle: tricarboxylic acid cycle; GLS1: glutaminase; GDH: glutamate dehydrogenase; LDHA: lactate dehydrogenase A; PD-1: program death 1; PDL-1: program death ligand 1; TCR: T cell receptor; MHC: major histocompatibility complex.
Paper: Treatment Strategies and Metabolic Pathway Regulation in Urothelial Cell Carcinoma: A Comprehensive Review. Huang-Yu Yang, et al. Int J Mol Sci. 2020 Dec;21(23):8993. PMC7730311, F1
Pathway figure: Immune interaction and metabolic character of tumor cells and the mechanism of immune checkpoint inhibitor and metabolic intervention
